Caption: Functions and its signaling pathways of Panx3 in osteoblast differentiation. The Panx3 hemichannel releases intracellular ATP into the extracellular space. This released ATP binds to purinergic receptors in an autocrine or paracrine manner. This activates phosphatidylinositol 3-kinase (PI3K)/Akt signaling, which in turn activates the Panx3 ER Ca2+ channel and releases Ca2+ from the ER. Upon Ca2+ binding, calmodulin (CaM) activates calcineurin (CN) signaling pathways. This activates the transcription factor nuclear factor of activated T-cells calcineurin-dependent 1 (NFATc1) by CN-mediated dephosphorylation. Activated NFATc1 then translocates into the nucleus and promotes Osterix expression. This in turn induces the expression of osteoblast genes, such as alkaline phosphatase (ALP) and osteocalcin (Ocn). Panx3 also promotes degradation of p53, an inhibitor of osteoblast differentiation, by activating the Akt/mouse double minute 2 homolog (MDM2) pathway. In addition, the Panx3 gap junction propagates intracellular Ca2+ to neighboring cells to promote osteoblast differentiation.
Paper: The Role of Pannexin 3 in Bone Biology. M. Ishikawa, et al. J Dent Res. 2017 Apr;96(4):372-379. PMC5384484, F2
Pathway figure: Functions and its signaling pathways of Panx3 in osteoblast differentiation
